Ppard, peroxisome proliferator-activated receptor delta (Rattus norvegicus)

Lipid-related gene in the LIPID MAPS Proteome Database (LMP012547). Gene ID 25682. UniProt Q99ND3.

Synonyms: Pparb;
Map Location: 20p12
Summary: transcription factor of the nuclear hormone receptor superfamily; may mediate the intestinal expression of target genes implicated in lipid metabolism [RGD, Feb 2006]
Similarity: Belongs to the nuclear hormone receptor family
Similarity: Contains nuclear receptor DNA-binding domain
KEGG pathways: Acute myeloid leukemia; Pathways in cancer; PPAR signaling pathway; Wnt signaling pathway
Reactome pathways: Fatty acid, triacylglycerol, and ketone body metabolism; Gene Expression; Generic Transcription Pathway; Import of palmitoyl-CoA into the mitochondrial matrix; Metabolism; Metabolism of lipids and lipoproteins; Nuclear Receptor transcription pathway; Pyruvate metabolism; Pyruvate metabolism and Citric Acid (TCA) cycle; Regulation of pyruvate dehydrogenase (PDH) complex; The citric acid (TCA) cycle and respiratory electron transport
GO function: drug binding (IEA); fatty acid binding (IDA); ligand-activated sequence-specific DNA binding RNA polymerase II transcription factor activity (TAS); linoleic acid binding (IEA); NF-kappaB binding (IPI); sequence-specific DNA binding (IEA); sequence-specific DNA binding transcription factor activity (TAS); steroid hormone receptor activity (IEA); transcription coactivator activity (IDA); zinc ion binding (IEA)
GO process: adipose tissue development (IEA); apoptotic signaling pathway (IEA); axon ensheathment (IEA); cell differentiation (IEA); cell-substrate adhesion (IEA); cellular response to hypoxia (IEA); decidualization (IEP); embryo implantation (IEP); fatty acid beta-oxidation (IEA); fatty acid oxidation (IDA); fatty acid transport (IEA); heart development (IEP); intracellular receptor signaling pathway (TAS); keratinocyte migration (IEA); keratinocyte proliferation (IEA); lipid metabolic process (IDA); mRNA transcription (IDA); negative regulation of apoptotic process (IDA); negative regulation of cell growth (IDA); negative regulation of collagen biosynthetic process (IMP); negative regulation of epithelial cell proliferation (IEA); negative regulation of inflammatory response (IDA); negative regulation of smooth muscle cell migration (IDA); negative regulation of smooth muscle cell proliferation (IDA); negative regulation of transcription from RNA polymerase II promoter (IEA); phospholipid biosynthetic process (IDA); positive regulation of cell proliferation (IEA); positive regulation of epidermis development (IDA); positive regulation of insulin secretion (IDA); positive regulation of phosphatidylinositol 3-kinase signaling (IEA); positive regulation of transcription, DNA-templated (IEA); positive regulation of vasodilation (IDA); proteoglycan metabolic process (IDA); regulation of fat cell differentiation (IEA); response to activity (IEP); response to glucose (IEP); response to organic substance (IEP); response to vitamin A (IEP); vitamin A metabolic process (IMP); wound healing (IEA)
GO component: nucleus (IDA)
Domains: Nuclear hormone receptor, ligand-binding; Nuclear hormone receptor, ligand-binding, core; Peroxisome proliferator-activated receptor; Peroxisome proliferator-activated receptor, beta; Steroid hormone receptor; Zinc finger, NHR/GATA-type; Zinc finger, nuclear hormone receptor-type